Cumulative scheme adapted from the data published in (, –, , , , , ) showing components of pathways implicated in regulating the life span in Drosophila and their interactions
Involvement of Redox State in the Aging of Drosophila melanogaster. William C. Orr, et al. Antioxid Redox Signal. 2013 Sep 10;19(8):788-803. PMC3749695, F8

Cumulative scheme adapted from the data published in (, –, , , , , ) showing components of pathways implicated in regulating the life span in Drosophila and their interactions. Potential redox-sensitive targets are circled in dashed red, and established redox modifications are circled in red. Components with life span-extension effects are indicated by red letters. Genes involved in redox homeostasis may act as redox sensors and modulators of signaling pathways implicated in longevity. InS, TOR, JNK, and NRF2 pathways are experimentally determined to extend the life span in Drosophila and other organisms. TOR signaling is activated by the upstream kinases PIP3 and Akt, which respond to different signals mediated via InS. Two TOR effector targets are kinase S6 and 4E-BP, an initiation factor eIF4E-binding protein. GTPase Rab1 and the phosphatases Prtp61F and PP2A are modulators of the TOR pathway and affect phosphorylation of kinase S6. JNK activity is modulated by the phosphatase Puckered. TOR, InS, and JNK signaling integrate at FOXO, and both FOXO and JNK signaling affects the Drosophila immune response. PTEN modulates both InS and TOR signaling and thus constitutes another key regulatory site sensitive to redox. NRF2 activity (CNC in Drosophila) is regulated by PI3K and JNK kinases among others and through its interaction with redox-sensitive protein KEAP1. InS, insulin signaling. To see this illustration in color, the reader is referred to the web version of this article at www.liebertpub.com/ars.

Candidate Homo sapiens genes, from OCR of the figure and alias matching: PRX, G6PD, KEAP1, PTEN, TSC1, TSC2, RHEB
